dehydro-D-arabinono-1,4-lactone biosynthesis (MetaCyc pathway)

13 reactions in ModelSEED biochemistry, ordered through shared intermediates.

1. D-ARABINOSE + NAD-P-OR-NOP <=> H+ + D-Arabinono-1,4-lactone + NADH-P-OR-NOP
  D-arabinose 1-dehydrogenase [NAD(P)], rxn16854; EC 1.1.1.117
2. O2 + D-Arabinono-1,4-lactone => H2O2 + H+ + Dehydro-D-arabinono-1,4-lactone
  D-Arabinono-1,4-lactone:oxygen oxidoreductase, rxn11561; EC 1.1.3.37
3. NAD + D-ARABINOSE <=> NADH + H+ + D-Arabinono-1,4-lactone
  D-arabinose:NAD+ 1-oxidoreductase, rxn19367; EC 1.1.1.116; dG'0 -2.6 +/- 0.5 kcal/mol (eQuilibrator)
4. NADP + beta-D-arabinofuranose <=> NADPH + H+ + D-Arabinono-1,4-lactone
  D-arabinose 1-dehydrogenase [NAD(P)], rxn35583; EC 1.1.1.117; dG'0 -2.2 +/- 0.5 kcal/mol (eQuilibrator)
5. NAD + beta-D-arabinofuranose <=> NADH + H+ + D-Arabinono-1,4-lactone
  D-arabinose 1-dehydrogenase [NAD(P)], rxn35584; EC 1.1.1.117; dG'0 -2.2 +/- 0.5 kcal/mol (eQuilibrator)
6. NADP + alpha-D-arabinofuranose <=> NADPH + H+ + D-Arabinono-1,4-lactone
  D-arabinose 1-dehydrogenase [NAD(P)], rxn35585; EC 1.1.1.117; dG'0 -2.2 +/- 0.5 kcal/mol (eQuilibrator)
7. NAD + alpha-D-arabinofuranose <=> NADH + H+ + D-Arabinono-1,4-lactone
  D-arabinose 1-dehydrogenase [NAD(P)], rxn35586; EC 1.1.1.117; dG'0 -2.2 +/- 0.5 kcal/mol (eQuilibrator)
8. NADP + alpha-D-arabinopyranose <=> NADPH + H+ + D-Arabinono-1,4-lactone
  D-arabinose 1-dehydrogenase [NAD(P)], rxn35587; EC 1.1.1.117; dG'0 -0.8 +/- 0.5 kcal/mol (eQuilibrator)
9. NAD + alpha-D-arabinopyranose <=> NADH + H+ + D-Arabinono-1,4-lactone
  D-arabinose 1-dehydrogenase [NAD(P)], rxn35588; EC 1.1.1.117; dG'0 -0.8 +/- 0.5 kcal/mol (eQuilibrator)
10. NADP + beta-D-arabinopyranose <=> NADPH + H+ + D-Arabinono-1,4-lactone
  D-arabinose 1-dehydrogenase [NAD(P)], rxn35589; EC 1.1.1.117; dG'0 -0.8 +/- 0.5 kcal/mol (eQuilibrator)
11. NAD + beta-D-arabinopyranose <=> NADH + H+ + D-Arabinono-1,4-lactone
  D-arabinose 1-dehydrogenase [NAD(P)], rxn35590; EC 1.1.1.117; dG'0 -0.8 +/- 0.5 kcal/mol (eQuilibrator)
12. NAD + D-arabinofuranose <=> NADH + H+ + D-Arabinono-1,4-lactone
  unnamed reaction, rxn40775; EC 1.1.1.116; dG'0 -2.2 +/- 0.5 kcal/mol (eQuilibrator)
13. NAD-P-OR-NOP + D-arabinofuranose <=> H+ + D-Arabinono-1,4-lactone + NADH-P-OR-NOP
  unnamed reaction, rxn44521; EC 1.1.1.117

Classes: Vitamin Biosynthesis; Cofactor, Prosthetic Group, Electron Carrier, and Vitamin Biosynthesis